Caption: Comparison of the lipoate assembly and lipoic acid ligation pathways in E. coli. The top scheme shows the transfer of octanoate from ACP to the active site thiol of LipB, followed by the attack on the ε-amino group of the LD lysine residue on the LipB thioester to give octanoyl-LD. LipA then converts this intermediate to lipoate by the consumption of two molecules of S-adenosyl-l-methionine (SAM) and two sulfur atoms derived from the LipA auxiliary [Fe-S] cluster. Two molecules each of methionine (Met) and deoxyadenosine (DOA) are also produced. The bottom scheme shows the lipoate ligase reaction, as described in the legend to . Note that octanoate is also an LplA substrate.
Paper: Assembly of Lipoic Acid on Its Cognate Enzymes: an Extraordinary and Essential Biosynthetic Pathway. John E. Cronan. Microbiol Mol Biol Rev. 2016 Jun;80(2):429-450. PMC4867368, F5
Pathway figure: Comparison of the lipoate assembly and lipoic acid ligation pathways in E
